MNXR202809: geranylgeranyl-diphosphate diphosphate-lyase (cyclizing, variediene-forming)

Reaction: variediene (MNXM1129861) + diphosphate (MNXM11) = (2E,6E,10E)-geranylgeranyl diphosphate (MNXM728266)
Mass and charge balanced.
Compounds:
- variediene (MNXM1129861; chebi:177888), C20H32, charge 0, SMILES C/C1=C2\C[C@@]3(C)CCC(C)(C)[C@H]3[C@@H]2CC/C(C)=C/CC1
- diphosphate (MNXM11; chebi:33019), HO7P2, charge -3, SMILES [H]OP(=O)([O-])OP(=O)([O-])[O-]
- (2E,6E,10E)-geranylgeranyl diphosphate (MNXM728266; chebi:58756), C20H33O7P2, charge -3, SMILES CC(C)=CCC/C(C)=C/CC/C(C)=C/CC/C(C)=C/COP(=O)([O-])OP(=O)([O-])[O-]
EC numbers: 4.2.3.218 (variediene synthase)

The same reaction in each source database:
- KEGG R13234 (geranylgeranyl-diphosphate diphosphate-lyase (cyclizing, variediene-forming)): Geranylgeranyl diphosphate <=> Variediene + Diphosphate
- Rhea 78287: (2E,6E,10E)-geranylgeranyl diphosphate = variediene + diphosphate
